Curated chemical-gene interactions, Comparative Toxicogenomics Database
Organism: Sparus aurata

The compound binds to protein:
- ESR1 (PMID 19303142)
- ESR2A (PMID 16213504)

Compound: Estradiol (MeSH D004958)
